Relations of Homo sapiens DENND2A in Comparative Toxicogenomics Database, through Pathway Commons
Gene-to-gene relations here were derived automatically, often by joining two papers through a shared chemical. They need not mean that one gene acts on the other.

DENND2A has its expression controlled by INS [PMID 28628672]; NOG [PMID 27188386].
DENND2A is affected by 17beta-estradiol [PMID 17404688]; 3-isobutyl-1-methyl-7H-xanthine [PMID 28628672]; Copper [PMID 20971185]; FR900359 [PMID 37730182]; N(alpha)-methyl-L-tryptophan [PMID 31054353]; aflatoxin B1 [PMID 30157460]; atrazine [PMID 22378314]; benzo[a]pyrene [PMID 27901495]; beta-naphthoflavone [PMID 32858204]; bisphenol A [PMID 28628672]; dexamethasone [PMID 28628672]; dioxygen [PMID 26516004]; dorsomorphin [PMID 27188386]; doxorubicin [PMID 29803840]; entinostat [PMID 26272509, 27188386]; fulvestrant [PMID 31601247]; indometacin [PMID 28628672]; panobinostat [PMID 26272509, 27188386]; paracetamol [PMID 26690555]; progesterone [PMID 17404688]; temozolomide [PMID 31758290]; trichostatin A [PMID 24935251, 26272509, 27188386]; tungsten molecular entity [PMID 28666766]; valproic acid [PMID 23179753, 26272509, 27188386, 28001369, 29154799]; zoledronic acid [PMID 24714768].